Monoalkylmonoacylglycero-3-phosphoinositol

SwissLipids class SLM:000055217.
Abbreviation: PI(O-)
Synonyms: Phosphatidylinositol (O-)
Parent class: Glycerophosphoinositols
Formula: C9H16O11PR2
SMILES: OC1C(O)C(O)C(OP([O-])(=O)OCC(CO[*])O[*])C(O)C1O
ChEBI: CHEBI:78874
Subclasses: 1-O-alkyl-2-acyl-glycero-3-phosphoinositol; 1-O-(alk-1-enyl)-2-acyl-glycero-3-phosphoinositol
Lipid structures in the class: 2070